Alkaloid biosynthesis in Thalictrum flavum subsp. glaucum (Yellow meadow rue)

Class: Alkaloid biosynthesis

Member: Pavine N-methyltransferase, gene PavNMT, UniProt C3SBW0, EC 2.1.1.300
  (+-)-pavine + S-adenosyl-L-methionine => N-methylpavine + S-adenosyl-L-homocysteine + H(+) [RHEA:39979] PMID:19624470, PMID:27573242
  (S)-reticuline + S-adenosyl-L-methionine => (S)-tembetarine + S-adenosyl-L-homocysteine + H(+) [RHEA:51520] PMID:27573242
  (S)-stylopine + S-adenosyl-L-methionine => (S)-cis-N-methylstylopine + S-adenosyl-L-homocysteine [RHEA:75975] PMID:19624470, PMID:27573242
  (S)-scoulerine + S-adenosyl-L-methionine => (S)-cis-N-methylscoulerine + S-adenosyl-L-homocysteine [RHEA:76051] PMID:19624470, PMID:27573242
  (S)-tetrahydropapaverine + S-adenosyl-L-methionine => (S)-N-methyltetrahydropapaverine + S-adenosyl-L-homocysteine + H(+) [RHEA:51548] PMID:27573242
  (S)-tetrahydropalmatine + S-adenosyl-L-methionine => (S)-cis-N-methyltetrahydropalmatine + S-adenosyl-L-homocysteine [RHEA:76047] PMID:19624470
  Regulation: In the presence of a racemic mixture of tetrahydropapaverine (THP), one molecule of (S)-THP binds in a productive mode, while one molecule of (R)-THP is bound next to it in a non-productive mode. The (R)-THP seems to inhibit the release of products from the enzyme when higher concentrations of the racemic substrate are added to the reaction.
  Location: Cytoplasm
  Function: N-methyltransferase with a substrate preference for (+-)-pavine and (S)-reticuline, but also active with the protoberberines scoulerine and stylopine and, to a lesser extent, tetrahydropapaverine (THP) and tetrahydropalmatine (PubMed:19624470, PubMed:27573242). Is not active on (R)-reticuline, cryptopine, glaucine, codeine, canadaline, noscapine and berbamine (PubMed:27573242).
  Evidence for the pathway: experimental (PMID:19624470)
Member: (S)-coclaurine N-methyltransferase, gene fCNMT, UniProt Q5C9L6, EC 2.1.1.140
  norreticuline + S-adenosyl-L-methionine = reticuline + S-adenosyl-L-homocysteine + H(+) [RHEA:76055] PMID:19624470
  (S)-coclaurine + S-adenosyl-L-methionine = (S)-N-methylcoclaurine + S-adenosyl-L-homocysteine + H(+) [RHEA:17409] PMID:19624470
  heliamine + S-adenosyl-L-methionine = N-methylheliamine + S-adenosyl-L-homocysteine + H(+) [RHEA:76059] PMID:19624470
  Location: Cytoplasm
  Evidence for the pathway: experimental (PMID:19624470)
